MNXR169250: molybdopterin synthase sulfurtransferase

Reaction: S-sulfanyl-L-cysteinyl-[cysteine desulfurase] + [molybdopterin-synthase sulfur-carrier protein]-C-terminal Gly-Gly-AMP + AH2 = L-cysteinyl-[cysteine desulfurase] + [molybdopterin-synthase sulfur-carrier protein]-C-terminal-Gly-aminoethanethioate + A + AMP
Not balanced or not checked.
Compounds:
- S-sulfanyl-L-cysteinyl-[cysteine desulfurase] (MNXM1090430; rheaG:12157)
- [molybdopterin-synthase sulfur-carrier protein]-C-terminal Gly-Gly-AMP (MNXM1090432; rheaG:12159)
- AH2 (MNXM1105763; chebi:17499), H4*, charge 0, SMILES [H][*]([H])([H])[H]
- L-cysteinyl-[cysteine desulfurase] (MNXM1090431; rheaG:12158)
- [molybdopterin-synthase sulfur-carrier protein]-C-terminal-Gly-aminoethanethioate (MNXM1563509; rheaG:19907)
- A (MNXM35; chebi:13193), H4*, charge 0, SMILES [H][*]([H])([H])[H]
- AMP (MNXM728294; chebi:456215), C10H12N5O7P, charge -2, SMILES NC1=NC=NC2=C1N=CN2[C@@H]1O[C@H](COP(=O)([O-])[O-])[C@@H](O)[C@H]1O
EC numbers: 2.8.1.11 (molybdopterin synthase sulfurtransferase)

The same reaction in each source database:
- Rhea 48612: [molybdopterin-synthase sulfur-carrier protein]-C-terminal Gly-Gly-AMP + S-sulfanyl-L-cysteinyl-[cysteine desulfurase] + AH2 = [molybdopterin-synthase sulfur-carrier protein]-C-terminal-Gly-aminoethanethioate + L-cysteinyl-[cysteine desulfurase] + A + AMP + 2 H(+)
